Astrocytic Glutamate-Glutamine Uptake And Metabolism

Organism: Homo sapiens
Source: Reactome R-HSA-210455

In astrocytic glutamate-glutamine cycle, the excess glutamate released by the pre-synaptic neuron in the synaptic cleft is transported into the astrocyte by a family glutamate transporters called the excitatory amino acid transporters 1 and 2, EAAT1 and EAAT2. Astrocytes carrying these transporters exist in close apposition to the synapse to clear excess glutamate to prevent excessive activation of neurons and hence neuronal death. Glutamate in astrocytes is converted to glutamine by glutamine synthetase. Glutamine is then transported into the extracellular space by system N transporters. The glutamate in the extracellular space is available for neuronal uptake.

Parent pathway: Neurotransmitter uptake and metabolism In glial cells

Steps in order:

Step 1. glutamate uptake by astrocytes
Equation: L-Glu [extracellular region] => L-Glu [cytosol]
Catalysed by: Astrocytic EAATs [plasma membrane], amino acid transmembrane transporter activity
There are two classes of glutamate transporters; the excitatory amino acid transporters (EAATs) which depend on an electrochemical gradient of Na+ ions and vesicular glutamate transporters (VGLUTs) which don't. Together, these transporters uptake and release glutamate to mediate this neurotransmitter's excitatory signal and are part of the glutamate-gluatamine cycle. The SLC1 gene family includes five high-affinity glutamate transporters encoded by SLC1, 2, 3, 6 and 7. These transporters can mediate transport of L-Glutamate (L-Glu), L-Aspartate and D-Aspartate with cotransport of 3 Na+ ions and H+ and antiport of a K+ ion. This mechanism allows glutamate into cells against a concentration gradient thus excess L-Glu released by the pre-synaptic neuron in the synaptic cleft is cleared. This is a crucial factor in the protection of neurons against glutamate excitotoxicity in the CNS. SLC1A2 and 3 are mainly expressed by astrocytes whereas SLC1A1 and 6 are predominantly neuronal.
SLC1A1 is expressed throughout the CNS however SLC1A6 is predominantly localized to purkinje cells. SLC1A7 is highly expressed in rod photoreceptor and bipolar cells of the retina. Astrocytic SLC1As are expressed in astrocytes in close apposition to the synapses and neuronal SLC1As are expressed in the extra-synaptic or peri-synaptic locations on the neurons. Astrocytic SLC1As are responsible for majority of the glutamate uptake, neuronal transporters are responsible for glutamate clearance in specialized synapses in cerebellum where the spatial relationship between the glutamate receptors and SLC1As is altered and glutamate receptors are expressed in the peri-synaptic region (Zhou & Danbolt 2014).
Defects in the SLC1A1 gene may be a cause of dicarboxylicamino aciduria (glutamate-aspartate transport defect in the kidney and intestine) (Jen et al. 2005).
PRA1 family protein 3 (ARL6IP5 aka ADP-ribosylation factor-like protein 6-interacting protein 5) is a microtuble-associated protein that is able to regulate intracellular concentrations of glutamate as well as tuarine. It negatively regulates SLC1A1 by decreasing its affinity for glutamate (L-Glu). The activity of human SLC1A1 is based on similarity to rat Eaac1 (aka GTRAP3-18) (Lin et al. 2001).
Where:
  L-Glu = L-glutamate(1-)
  Astrocytic EAATs = any of SLC1A3, SLC1A2
References, PMID: 14730707
Followed by: step 2

Step 2. glutamate + NH4+ + ATP => glutamine + ADP + orthophosphate [GLUL]
Equation: L-Glu + NH4+ + ATP => ADP + L-Gln + Pi + H+
Compartment: cytosol
Catalysed by: GLUL decamer, glutamine synthetase activity (EC 6.3.1.2)
Cytosolic glutamine synthetase (glutamate-ammonia ligase - GLUL) catalyzes the reaction of glutamate, ammonia, and ATP to form glutamine, ADP, and orthophosphate. The enzyme is a decamer (Krajewski et al. 2008). Mutations in the gene encoding GLUL cause glutamine deficiency in vivo (Haberle et al. 2005).
Where:
  L-Gln = L-glutamine zwitterion
  GLUL decamer = complex of 10 GLUL
References, PMID: 18005987, 16267323
Followed by: step 3
Leads on, in another pathway, to: glutamine + pyruvate => 2-oxoglutaramate + alanine (in Glutamate and glutamine metabolism)

Step 3. Glutamine transport from astrocytes
Equation: L-Gln [cytosol] => L-Gln [extracellular region]
Catalysed by: SLC38A1 [plasma membrane], L-amino acid transmembrane transporter activity
Glutamine from the astrocytes is exported to the extracellular compartment via the system N amino acid transporter. The system N transporter is Na+ dependant transporter that has substrate specificity to aspargine, glutamine and histidine.
References, PMID: 16516348
Leads on, in another pathway, to: glutamine + H2O => glutamate + NH4+ (GLS) (in Glutamate Neurotransmitter Release Cycle)

Members (4): GLUL, SLC1A2, SLC1A3, SLC38A1